Notum mouse PMID:31292548
GO-CAM causal activity model. Organism: Mus musculus.
Gene products: Notum

Steps, upstream to downstream:
1. activity of Notum [mutant phenotype: PMID 31292548]
   is causally upstream of or within step 2 (Wnt signaling pathway involved in somitogenesis) [mutant phenotype: PMID 31292548]
2. Wnt signaling pathway involved in somitogenesis
   occurs in: intestine epithelium [PMID 31292548]; paneth cell [PMID 31292548]
3. activity of Notum [mutant phenotype: PMID 31292548]
   is causally upstream of or within peroxisome proliferator activated receptor signaling pathway [mutant phenotype: PMID 31292548]
4. activity of Notum [mutant phenotype: PMID 31292548]
   is causally upstream of or within step 5 (epithelium regeneration) [mutant phenotype: PMID 31292548]
5. epithelium regeneration
   occurs in: intestine epithelium [PMID 31292548]